Pathway: pyridoxal 5'-phosphate salvage
Organism: Histophilus somni (strain 2336) (Haemophilus somnus)

Class: Cofactor metabolism

Sub-pathway: pyridoxal 5'-phosphate from pyridoxal
Step 1 of 1: Pyridoxal kinase PdxY, gene pdxY (HSM_1411), UniProt B0UUD2, EC 2.7.1.35
  pyridoxal + ATP = pyridoxal 5'-phosphate + ADP + H(+) [RHEA:10224]
  Cofactors: Mg(2+)
  Evidence for the pathway: by sequence model
